Targeting SREBP-1-Mediated Lipogenesis as Potential Strategies for Cancer
Targeting SREBP-1-Mediated Lipogenesis as Potential Strategies for Cancer. Qiushi Zhao, et al. Front Oncol. 2022;12:952371. PMC9330218, F3

The interaction of the treatment by small molecules, natural products, or the extract of herbs, the targets (SREBP-1 expression/cleavage/stability), effects, and cancer types. The pink/purple circles represent upstream and downstream targets of SREBP-1. The blue diamonds represent the effects from the inhibition of the SREBP-1 pathway. The orange rectangles represent cancer types. The number of edges connected between the nodes in the network represents the count of their connections.

Automatic matches of the figure's words to Homo sapiens gene names (unchecked): MTOR, AR, SIRT1, ATF6, RAX2, EBP, EGF, SCAP, ACLY, SCD, FASN, LDLR, HMGCR
Automatic matches of the figure's words to Mus musculus gene names (unchecked): Mtor, Ar, Sirt1, Atf6, Ebp, Egf, Scap, Si-r, Acc, Acly, Fasn, Ldlr, Hmgcr
